Excessive reactive oxygen species leading to growth inhibition via protein oxidation and reduced cell proliferation
Adverse outcome pathway 598, AOP-Wiki. Short name: ROS leading to growth inhibition via protein oxidation and reduced cell proliferation

Events in order:
1. Molecular initiating event: Increase, Reactive oxygen species [cellular level]
2. Key event: Increase, Oxidative Stress [molecular level]
3. Key event: Increase, Protein oxidation [molecular level]
4. Key event: Decrease, Coupling of oxidative phosphorylation [cellular level]
5. Key event: Decrease, Adenosine triphosphate pool [cellular level]
6. Key event: Decrease, Cell proliferation [cellular level]
7. Adverse outcome: Decrease, Growth [individual level]

Regulatory relevance (Decrease, Growth):
Growth is a regulatory relevant chronic toxicity endpoint for almost all organisms. Multiple OECD test guidelines have included growth either as a main endpoint of concern, or as an additional endpoint to be considered in the toxicity assessments. Relevant test guidelines include, but not only limited to:
-Test No. 201: Freshwater Alga and Cyanobacteria, Growth Inhibition Test
-Test No. 208: Terrestrial Plant Test: Seedling Emergence and Seedling Growth Test
-Test No. 211: Daphnia magna Reproduction Test
-Test No. 212: Fish, Short-term Toxicity Test on Embryo and Sac-Fry Stages
-Test No. 215: Fish, Juvenile Growth Test
-Test No. 221: Lemna sp. Growth Inhibition Test
-Test No. 228: Determination of Developmental Toxicity to Dipteran Dung Flies (Scathophaga stercoraria L. (Scathophagidae), Musca autumnalis De Geer (Muscidae))
-Test No. 241: The Larval Amphibian Growth and Development Assay (LAGDA)
-Test No. 407: Repeated Dose 28-day Oral Toxicity Study in Rodents
-Test No. 408: Repeated Dose 90-Day Oral Toxicity Study in Rodents
-Test No. 416: Two-Generation Reproduction Toxicity
-Test No. 422: Combined Repeated Dose Toxicity Study with the Reproduction/Developmental Toxicity Screening Test
-Test No. 443: Extended One-Generation Reproductive Toxicity Study
-Test No. 453: Combined Chronic Toxicity/Carcinogenicity Studies

Known modulating factors:
Modulating Factor (MF) | Influence or Outcome | KER(s) involved
| |